1-(2-trifluoromethylphenyl)imidazole
Paracentrotus lividus, Comparative Toxicogenomics Database, MeSH C098186

1-(2-trifluoromethylphenyl)imidazole affects the expression of mRNA:
- SM30A (PMID 25181703)

1-(2-trifluoromethylphenyl)imidazole results in increased expression of mRNA:
- SPP19L (PMID 25181703)

Interactions in context:
- [manganese chloride co-treated with 1-(2-trifluoromethylphenyl)imidazole] results in decreased expression of FGF9/16/20 mRNA (PMID 25181703)
- [Cadmium Chloride co-treated with 1-(2-trifluoromethylphenyl)imidazole] results in decreased expression of HSP-1 mRNA (PMID 25181703)
- [Cadmium Chloride co-treated with 1-(2-trifluoromethylphenyl)imidazole] affects the expression of SM30A mRNA (PMID 25181703)
- [Cadmium Chloride co-treated with 1-(2-trifluoromethylphenyl)imidazole] results in decreased expression of SPP19L mRNA (PMID 25181703)
